MNXR195487: L-amino acid ligase (gly-gln)

Reaction: glycyl-L-glutamine + H(+) + ADP + phosphate = glycine + L-glutamine + ATP
Mass and charge balanced.
Compounds:
- glycyl-L-glutamine (MNXM1370107; chebi:74392), C7H13N3O4, charge 0, SMILES NC(=O)CC[C@H](NC(=O)C[NH3+])C(=O)[O-]
- H(+) (MNXM1; mnx:PROTON), H, charge 1, SMILES [H+]
- ADP (MNXM40333; chebi:456216), C10H12N5O10P2, charge -3, SMILES NC1=NC=NC2=C1N=CN2[C@@H]1O[C@H](COP(=O)([O-])OP(=O)([O-])[O-])[C@@H](O)[C@H]1O
- phosphate (MNXM9; chebi:43474), HO4P, charge -2, SMILES [H]OP(=O)([O-])[O-]
- glycine (MNXM29; chebi:57305), C2H5NO2, charge 0, SMILES [NH3+]CC(=O)[O-]
- L-glutamine (MNXM37; chebi:58359), C5H10N2O3, charge 0, SMILES NC(=O)CC[C@H]([NH3+])C(=O)[O-]
- ATP (MNXM3; chebi:30616), C10H12N5O13P3, charge -4, SMILES NC1=NC=NC2=C1N=CN2[C@@H]1O[C@H](COP(=O)([O-])OP(=O)([O-])OP(=O)([O-])[O-])[C@@H](O)[C@H]1O

The same reaction in each source database:
- ModelSEED rxn09925 (L-amino acid ligase (gly-gln); LAAL35): ATP + Glycine + L-Glutamine = ADP + Phosphate + H+ + Gly-Gln
